Pathway: L-tryptophan biosynthesis
Organism: Clostridium beijerinckii (strain ATCC 51743 / NCIMB 8052) (Clostridium acetobutylicum)

Class: Amino-acid biosynthesis

Sub-pathway: L-tryptophan from chorismate
Step 2 of 5: Anthranilate phosphoribosyltransferase, gene trpD (Cbei_1751), UniProt A6LU93, EC 2.4.2.18
  N-(5-phospho-beta-D-ribosyl)anthranilate + diphosphate = 5-phospho-alpha-D-ribose 1-diphosphate + anthranilate [RHEA:11768]
  Cofactors: Mg(2+)
  Evidence for the pathway: by sequence model
Step 3 of 5: N-(5'-phosphoribosyl)anthranilate isomerase, gene trpF (Cbei_1753), UniProt A6LU95, EC 5.3.1.24
  N-(5-phospho-beta-D-ribosyl)anthranilate = 1-(2-carboxyphenylamino)-1-deoxy-D-ribulose 5-phosphate [RHEA:21540]
  Evidence for the pathway: by sequence model
Step 5 of 5: Tryptophan synthase alpha chain, gene trpA (Cbei_1755), UniProt A6LU97, EC 4.2.1.20
  (1S,2R)-1-C-(indol-3-yl)glycerol 3-phosphate + L-serine = D-glyceraldehyde 3-phosphate + L-tryptophan + H2O [RHEA:10532]
  Function: The alpha subunit is responsible for the aldol cleavage of indoleglycerol phosphate to indole and glyceraldehyde 3-phosphate.
  Evidence for the pathway: by sequence model
Step 5 of 5: Tryptophan synthase beta chain, gene trpB (Cbei_1754), UniProt A6LU96, EC 4.2.1.20
  (1S,2R)-1-C-(indol-3-yl)glycerol 3-phosphate + L-serine = D-glyceraldehyde 3-phosphate + L-tryptophan + H2O [RHEA:10532]
  Cofactors: pyridoxal 5'-phosphate
  Function: The beta subunit is responsible for the synthesis of L-tryptophan from indole and L-serine.
  Evidence for the pathway: by sequence model
